TDA10 (SGD:S000003437)
GO-CAM causal activity model. Organism: Saccharomyces cerevisiae S288C.

Annotated activities:
- TDA10 has ATP binding [PMID 14997573]
- TDA10 has no recorded biological process [GO_REF:0000015]
Other statements:
- TDA10 (located in cytoplasm) [PMID 11914276]
- TDA10 (located in nucleus) [PMID 14562095]